Candidate Homo sapiens genes, from OCR of the figure and alias matching: IL1B, IL36A, IL36B, IL33, NLRP3, ST2
Candidate Mus musculus genes, from OCR of the figure and alias matching: Il36a, Il36b, Il1, Nlrp3

Caption: Different treatment strategies to modulate the IL-1–IL-1R pathway. Xilonix, anti-IL-1α antibody; canakinumab, anti-IL-1β antibody, IL-1Ra, IL-1 receptor antagonist; anakinra, recombinant IL-1 receptor antagonist; CAN04, anti-IL-1RAcP antibody; MCC950, inflammasome inhibitor; tranilast, inflammasome inhibitor; OLT1177, inflammasome inhibitor.
Paper: Therapeutic Strategies for Targeting IL-1 in Cancer. Adrian Gottschlich, et al. Cancers (Basel). 2021 Feb;13(3):477. PMC7865618, F2
Pathway figure: Different treatment strategies to modulate the IL-1–IL-1R pathway
